L-arginine biosynthesis in Nitratidesulfovibrio vulgaris (strain ATCC 29579 / DSM 644 / CCUG 34227 / NCIMB 8303 / VKM B-1760 / Hildenborough) (Desulfovibrio vulgaris)

Class: Amino-acid biosynthesis

Sub-pathway: L-ornithine and N-acetyl-L-glutamate from L-glutamate and N(2)-acetyl-L-ornithine (cyclic)
Step 1 of 1: Arginine biosynthesis bifunctional protein ArgJ, gene argJ (DVU_0823), UniProt P62060, EC 2.3.1.35, 2.3.1.1
  N(2)-acetyl-L-ornithine + L-glutamate = N-acetyl-L-glutamate + L-ornithine [RHEA:15349]
  L-glutamate + acetyl-CoA = N-acetyl-L-glutamate + CoA + H(+) [RHEA:24292]
  Location: Cytoplasm
  Evidence for the pathway: by sequence model

Sub-pathway: N(2)-acetyl-L-ornithine from L-glutamate
Step 1 of 4: Arginine biosynthesis bifunctional protein ArgJ, gene argJ (DVU_0823), UniProt P62060, EC 2.3.1.35, 2.3.1.1
  N(2)-acetyl-L-ornithine + L-glutamate = N-acetyl-L-glutamate + L-ornithine [RHEA:15349]
  L-glutamate + acetyl-CoA = N-acetyl-L-glutamate + CoA + H(+) [RHEA:24292]
  Location: Cytoplasm
  Function: Catalyzes two activities which are involved in the cyclic version of arginine biosynthesis: the synthesis of N-acetylglutamate from glutamate and acetyl-CoA as the acetyl donor, and of ornithine by transacetylation between N(2)-acetylornithine and glutamate.
  Evidence for the pathway: by sequence model
Step 2 of 4: Acetylglutamate kinase, gene argB (DVU_1466), UniProt Q72C18, EC 2.7.2.8
  N-acetyl-L-glutamate + ATP = N-acetyl-L-glutamyl 5-phosphate + ADP [RHEA:14629]
  Location: Cytoplasm
  Evidence for the pathway: by sequence model

Sub-pathway: carbamoyl phosphate from bicarbonate
Step 1 of 1: Carbamoyl phosphate synthase small chain, gene carA (DVU_3113), UniProt Q726J4, EC 6.3.5.5
  hydrogencarbonate + L-glutamine + 2 ATP + H2O = carbamoyl phosphate + L-glutamate + 2 ADP + phosphate + 2 H(+) [RHEA:18633]
  L-glutamine + H2O = L-glutamate + NH4(+) [RHEA:15889]
  Evidence for the pathway: by sequence model

Sub-pathway: L-arginine from L-ornithine and carbamoyl phosphate
Step 1 of 3: Ornithine carbamoyltransferase, gene argF (DVU_1096), UniProt Q72D35, EC 2.1.3.3
  carbamoyl phosphate + L-ornithine = L-citrulline + phosphate + H(+) [RHEA:19513]
  Location: Cytoplasm
  Evidence for the pathway: by sequence model
Step 2 of 3: Argininosuccinate synthase, gene argG (DVU_1095), UniProt P61522, EC 6.3.4.5
  L-citrulline + L-aspartate + ATP = 2-(N(omega)-L-arginino)succinate + AMP + diphosphate + H(+) [RHEA:10932]
  Location: Cytoplasm
  Evidence for the pathway: by sequence model
Step 3 of 3: Argininosuccinate lyase, gene argH (DVU_1094), UniProt Q72D36, EC 4.3.2.1
  2-(N(omega)-L-arginino)succinate = fumarate + L-arginine [RHEA:24020]
  Location: Cytoplasm
  Evidence for the pathway: by sequence model
